RTN4R: pathway-derived functional interactions
Reactome functional interaction network. Organism: Homo sapiens.

RTN4R is functionally linked, without direction, to [same complex, shared input] ARHGDIA, LINGO1, NGFR.
RTN4R is functionally linked, without direction, to [shared input] MAG, OMG, RHOA, RTN4.